A glycan

## Properties
* Mass: 1974.8
* Composition: (Gal)4 (GalNAc)1 (GlcNAc)4 (LFuc)2

This glycan is (Gal)4 (GalNAc)1 (GlcNAc)4 (LFuc)2.
KEGG glycan G04327

## Cross-references
* CCSD
* GlyTouCan: G22970UG
* JCGGDB: JCGG-STR010872
